SOS2 (son of sevenless homolog 2 (Drosophila))
Signalling relations curated in SPIKE. Organism: Homo sapiens.

Member of: RASGEFs (family); SOS1/2 (family)
Interacts with: EGFR [PMID 19531499]; NCK1 [PMID 17474147]; ABL1 [PMID 17474147]; PIK3R1 [PMID 17474147]; CRK [PMID 17474147]; CRKL [PMID 8943292]; SNX18 (Y2H) [PMID 17145710]; SHC1 [PMID 10675333]; GRB2 (Y2H) [PMID 7629138, 14764585, 17145710]; EXOC5 (IP) [PMID 16713569]; GTPBP3 (IP) [PMID 16713569]; FYN [PMID 17474147]; SNX9 (Y2H) [PMID 17145710]; PLCG1 [PMID 10940929, 17474147]; CD2AP (Y2H) [PMID 17145710]; PACSIN3 (Y2H) [PMID 17145710]; SRC [PMID 17474147]